Therapeutic implications of miRNAs and lncRNAs in AKI
Exploring the Therapeutic Significance of microRNAs and lncRNAs in Kidney Diseases. Luis Alberto Bravo-Vázquez, et al. Genes (Basel). 2024 Jan;15(1). PMC10815231, F2

Schematic representation of the therapeutic implications of miRNAs and lncRNAs in AKI. In this comprehensive depiction, various miRNAs and lncRNAs play crucial roles in modulating different aspects of AKI. (A) The MALAT1/miR-135b-5p/NLRP3 signaling cascade influences LPS-induced cell pyroptosis, apoptosis, and inflammation. (B) MiR-21-5p, through exosome-mediated delivery, attenuates sepsis-induced AKI by suppressing RUNX1, leading to a reduction in serum inflammatory response, enhanced renal function, and diminished pathological damage. (C) CASC2, through the miR-545-3p/PPARA axis, mitigates LPS-induced damage in renal cells. The (D) SNHG14/miR-495-3p/HIPK1 axis and (E) SNHG5/miR-374a-3p/TLR4/NF-κB pathway contribute to the modulation of sepsis-induced AKI, influencing cell proliferation, apoptosis, autophagy, and inflammatory cytokine production. (F) IRAR, a lncRNA, emerges as a potential target for AKI prevention, controlling immune cell infiltration and proinflammatory responses. (G) MiR-874-3p, induced by HucMSC-Exos, controls necroptosis in renal tubular epithelial cells, offering a strategy to lessen cell damage and improve repair. (H) LncRNA 122049, by inhibiting IR-induced renal cell death through the miR-330-5p/ELK1 axis, demonstrates a potential therapeutic intervention for ischemic AKI. (I) NORAD, through the miR-577/GOLPH3 axis, reduces kidney injury, inflammatory response, and apoptosis in LPS-stimulated cells, highlighting the intricate regulatory network of miRNAs and lncRNAs in AKI therapeutics

Text mining of the figure suggests these Homo sapiens genes: RUNX1, NLRP3, PPARA, HK2, SNHG14, SNHG5, HIPK1, RIPK1, ELK1, GOLPH3, CCL2, NORAD
